Reaction: gamma-Carotene <=> Myxol
KEGG reaction R07548

[Equation]
gamma-Carotene <=> Myxol

[Compounds]
gamma-Carotene (C05435, C40H56)
Myxol (C15919, C40H56O3)

[Substrate-product pairs]
gamma-Carotene / Myxol (RC01967)

[Comment]
multi-step reaction
1',2'-hydratase(crtC-like)
3',4'-desaturase(crtD)
2'-hydroxylase(crtR-like)
beta-carotene hydroxylase(crtR)
incomplete reaction
